1D-myo-Inositol 1,2-bisphosphate
KEGG compound C22853

Properties
Formula: C6H14O12P2
Exact mass: 339.9961
Mol weight: 340.12

Reactions
1D-myo-Inositol 1,2,6-trisphosphate + H2O <=> 1D-myo-Inositol 1,2-bisphosphate + Orthophosphate (R13245, EC 3.1.3.62)
1D-myo-Inositol 1,2-bisphosphate + H2O <=> 1D-myo-Inositol 2-phosphate + Orthophosphate (R13246, EC 3.1.3.62)

Cross-references
PubChem: 497620206
